Curated chemical-gene interactions, Comparative Toxicogenomics Database
Organism: Homo sapiens

The compound results in decreased expression of protein:
- PRL (PMID 8532072)

Interactions in context:
- Domperidone inhibits the reaction [the compound results in decreased expression of PRL protein] (PMID 8532072)

Effects on cell and tissue processes:
- the compound results in increased lipid catabolic process, in Adipocytes, White (PMID 10344530)
- Bisoprolol inhibits the reaction [the compound results in increased regulation of blood pressure], in Blood Vessels (PMID 8532072)
- the compound results in increased regulation of blood pressure, in Blood Vessels (PMID 8532072)
- Propranolol promotes the reaction [the compound results in increased regulation of blood pressure], in Blood Vessels (PMID 8532072)
- Bisoprolol inhibits the reaction [the compound results in increased regulation of heart rate], in Heart (PMID 8532072)
- the compound results in increased regulation of heart rate, in Heart (PMID 8532072)
- Propranolol inhibits the reaction [the compound results in increased regulation of heart rate], in Heart (PMID 8532072)
- the compound results in increased renal sodium excretion, in Urine (PMID 8532072)

Compound: Deoxyepinephrine (MeSH D003846)
